Reaction: 1,2-Diacyl-sn-glycerol(16:1(9Z)/14:0) (MNXM1091519) + Phosphatidylethanolamine(18:1(9Z)/18:3(6Z,9Z,12Z)) (MNXM1093881) = Triacylglycerol (16:1(9Z)/14:0/18:3(6Z,9Z,12Z)) (MNXM1094189) + 1-Oleoylglycerophosphoethanolamine (Delta 9) (MNXM9584)
Not balanced or not checked.

The same reaction in each source database:
- BiGG: 1-Acyl-sn-glycero-3-phosphoethanolamine (n-C18:1) + Triacylglycerol (16:1(9Z)/14:0/18:3(6Z,9Z,12Z)) = 1,2-Diacyl-sn-glycerol(16:1(9Z)/14:0) + Phosphatidylethanolamine(18:1(9Z)/18:3(6Z,9Z,12Z))

Names: Phospholipid: diacylglycerol acyltransferase (16:1(9Z)/14:0/18:3(6Z,9Z,12Z))

Source identifiers: BiGG PLDAGAT_HDE_MYRS_GLNA_PE_14_c
MetaNetX MNXR161416
